Reaction: N-formyl-L-methionine amidohydrolase
KEGG reaction R00653

## Equation
N-Formylmethionine + H2O <=> Formate + L-Methionine

## Compounds
* H2O (C00001, H2O)
* Formate (C00058, CH2O2)
* L-Methionine (C00073, C5H11NO2S)
* N-Formylmethionine (C03145, C6H11NO3S)

## Substrate-product pairs
* L-Methionine / N-Formylmethionine (RC00165)
* Formate / N-Formylmethionine (RC00323)

## Pathways
* Cysteine and methionine metabolism (map00270)
* Glyoxylate and dicarboxylate metabolism (map00630)

## Enzymes
* formylmethionine deformylase (EC 3.5.1.31)

## Cross-references
* RHEA: 17784
